RIT1 (Homo sapiens): relations recorded in PhosphoSitePlus

RIT1 has its phosphorylation controlled by CDK1 [PMID 23312004, 23749302, 27869121, 34237269].